# CSK (C-terminal Src kinase)

Organism: Homo sapiens
Source: PhosphoSitePlus kinase-substrate dataset
Notation: residue and position, then seven residues on each side, with modifiable residues in lower case

Substrates (8):
- HCK (HCK proto-oncogene, Src family tyrosine kinase): Y411 RVIEDNEytAREGAk in PK_Tyr_Ser-Thr (in vitro)
- EEF2 (eukaryotic translation elongation factor 2): Y265 kkLWGDryFDPANGk in GTP_EFTU (in vivo); Y373 kYRCELLyEGPPDDE (in vivo)
- FYN (FYN proto-oncogene, Src family tyrosine kinase): Y531 FtAtEPQyQPGENL_ (in vitro, mouse kinase); Y531 FtAtEPQyQPGENL_ (in vivo)
- MAPT (microtubule associated protein tau): Y29 DRKDQGGytMHQDQE (in vitro); Y197 KsGDRsGyssPGsPG (in vivo)
- PTPRC (protein tyrosine phosphatase receptor type C): Y1218 MVSTFEQyQFLyDVI in Y_phosphatase (in vivo and in vitro)
- LCK (LCK proto-oncogene, Src family tyrosine kinase): Y505 FTAtEGQyQPQP___ (in vitro)
- YES1 (YES proto-oncogene 1, Src family tyrosine kinase): Y537 FtAtEPQyQPGENL_ (in vitro)
- SRC (SRC proto-oncogene, non-receptor tyrosine kinase): Y530 FTstEPQyQPGENL_ (in vivo and in vitro); Y419 RLIEDNEytARQGAk in PK_Tyr_Ser-Thr (in vitro)
